Hypothetical signalling pathway that illustrates how the various pathways in this review may be connected, which is partially informed by preliminary research
Relevance of Non-Targeted Effects for Radiotherapy and Diagnostic Radiology; A Historical and Conceptual Analysis of Key Players. Carmel Mothersill, et al. Cancers (Basel). 2019 Sep;11(9):1236. PMC6770832, F6

A hypothetical signalling pathway that illustrates how the various pathways in this review may be connected, which is partially informed by preliminary research.

Candidate Homo sapiens genes, from OCR of the figure and alias matching: TGFB1, TGFBR1, FAS, DAXX, BAX, FOXO3
